EC 2.5.1.58: protein farnesyltransferase (BRENDA) (part 4 of 11)
Reaction: farnesyl diphosphate + protein-cysteine = S-farnesyl protein + diphosphate

Hosokawa, A.; Wollack, J.W.; Zhang, Z.; Chen, L.; Barany, G.; Distefano, M.D. Evaluation of an alkyne-containing analogue of farnesyl diphosphate as a dual substrate for protein-prenyltransferases (2007), Int. J. Pept. Res. Ther., 13, 345-354.
Organisms: Saccharomyces cerevisiae
Substrates and products: 12-propargoxyfarnesyl diphosphate + N-dansyl-Gly-Cys-Val-Ile-Ala-OH -> diphosphate + propargoxyfarnesyl N-dansyl-Gly-Cys-Val-Ile-Ala-OH
Metals and ions: Mg2+ (required for activity); Zn2+ (required for activity)
Specific activity: 0.867 µmol/min/mg (recombinant enzyme, at 30°C)
Cloning: expressed in Escherichia coli BL21(DE3)/pRD57 cells
Names used: PFTase; protein-farnesyltransferase

Iwasaki, S.; Omura, S. Search for protein farnesyltransferase inhibitors of microbial origin: our strategy and results as well as the results obtained by other groups (2007), J. Antibiot., 60, 1-12.
Organisms: Homo sapiens
Substrates and products: farnesyl diphosphate + Ras oncoprotein p21 -> diphosphate + Ras-S-farnesyl oncoprotein p21
Inhibitors (-): 10-desmethoxystreptonigrin; acetylgliotoxin; actinoplanic acid A; actinoplanic acid B; alphabeta-dehydrocurvularin; andrastin A; andrastin B; andrastin C; asukamycin; barceloneic acid A; chaetomellic acid A; chaetomellic acid B; citreohybridone A; citreohybridone B; clavaric acid; CP-225,917; CP-263,114; cylindrol A; cylindrol A1; fusidienol; fusidienol A; gliotoxin; granaticin A; granaticin B; kalafungin; kampanol A; kampanol B; kurasoin A; kurasoin B; L-Cys-L-Val-L-Leu-L-Ser; manumycin; nanaomycin A; nanaomycin D; O-methylthysanone; oreganic acid; penicillic acid; pepticinnamin A; pepticinnamin B; pepticinnamin C; pepticinnamin D; pepticinnamin E; pepticinnamin F; preussomerin D; preussomerin G; RPR113228; SCH207278; SCH58450; sclerotiorin; spiculisporic acid; TAN-1813; thysanone; UCF116-A; UCF116-B; UCF76-A; UCF76-B; UCF76-C (frenolicin B); valinoctin A; valinoctin B; WS5995-C; zaragozic acid A
IC50: 0.0001 mM for pepticinnamin C; 0.0002 mM for pepticinnamin B; 0.0003 mM for pepticinnamin E; 0.0005 mM for pepticinnamin F; 0.00065 mM for pepticinnamin A; 0.001 mM for pepticinnamin D; 0.0011 mM for gliotoxin; 0.0036 mM for citreohybridone B; 0.0044 mM for acetylgliotoxin; 0.0066 mM for L-Cys-L-Val-L-Leu-L-Ser; 0.0122 mM for thysanone; 0.0133 mM for andrastin C; 0.0145 mM for sclerotiorin; 0.0168 mM for citreohybridone A; 0.0237 mM for O-methylthysanone; 0.0249 mM for andrastin A; 0.025 mM for penicillic acid; 0.0257 mM for WS5995-C; 0.0448 mM for granaticin B; 0.0471 mM for andrastin B; 0.0473 mM for granaticin A; 0.048 mM for spiculisporic acid; 0.0487 mM for alphabeta-dehydrocurvularin; 0.058 mM for kurasoin A; 0.065 mM for kurasoin B
Localisation: cytosol
Source tissue: THP-1 cell
Names used: PFTase; Ras protein farnesyltransferase

Puntambekar, D.S.; Giridhar, R.; Yadav, M.R. Inhibition of farnesyltransferase: a rational approach to treat cancer? (2007), J. Enzyme Inhib. Med. Chem., 22, 127-140.
Organisms: Homo sapiens
Substrates and products: farnesyl diphosphate + Ras-Cys-Val-Ile-Met -> diphosphate + Ras-S-farnesyl-Cys-Val-Ile-Met
Inhibitors (-): 1-(1H-imidazol-5-ylmethyl)-7-pyridin-4-yl-4-[[2-(trifluoromethoxy)phenyl]carbonyl]-2,3,4,5-tetrahydro-1H-1,4-benzodiazepine; 18-oxa-2,5,9,11-tetraazahexacyclo[17.6.2.22,5.113,17.07,11.022,26]triaconta-1(26),7,9,13(28),14,16,19,21,22,24,26-undecaene-16-carbonitrile; 2-amino-3-[2-butyl-4-(naphthalen-1-ylcarbonyl)piperazin-1-yl]propane-1-thiol; 29-oxo-18-oxa-2,6,9,11-tetraazahexacyclo[17.5.3.12,5.113,17.07,11.022,26]nonacosa-7,9,13(28),14,16,19,21,26-octaene-16-carbonitrile; 6-[(4-hydroxyphenyl)(1H-imidazol-1-yl)methyl]-4-phenyl-1,2-dihydroquinolin-2-ol; AZD3409; BMS-214662; FTI-2153; FTI-276; FTI-277; L-739,749; L-739,750; L-744,832; L-788,123; methyl N-([3-[methyl(1-methylidene-2,3-disulfanylpropyl)amino]-5-phenyl-2,3-dihydro-1H-1,4-benzodiazepin-1-yl]acetyl)methioninate; methyl N-[(6E)-2-benzyl-5-(1-methylethyl)-8-(sulfanylmethyl)dec-6-enoyl]methioninate; N-[(6E)-2-benzyl-5-(1-methylethyl)-8-(sulfanylmethyl)dec-6-enoyl]methionine; N-[2-([2-[(2-amino-3-sulfanylpropyl)amino]-3-methylbutyl]amino)-3-phenylpropyl]methionine; N-[2-([[1-(4-cyanobenzyl)-1H-imidazol-5-yl]acetyl]amino)-3-methylpentyl]-N-(naphthalen-1-ylmethyl)glycylmethionine; R115777 (tipifarnid, Zarnestra); SCH-37370; SCH-44342; SCH-66336 (lonafarnib, Sarasar)
IC50: 0.00000015 mM for N-[2-([[1-(4-cyanobenzyl)-1H-imidazol-5-yl]acetyl]amino)-3-methylpentyl]-N-(naphthalen-1-ylmethyl)glycylmethionine; 0.0000002 mM for 18-oxa-2,5,9,11-tetraazahexacyclo[17.6.2.22,5.113,17.07,11.022,26]triaconta-1(26),7,9,13(28),14,16,19,21,22,24,26-undecaene-16-carbonitrile; 0.0000006 mM for FTI-276; 0.00000086 mM for R115777; 0.000001 mM for 2-amino-3-[2-butyl-4-(naphthalen-1-ylcarbonyl)piperazin-1-yl]propane-1-thiol (IC50 less than 0.000001 mM); 0.000001 mM for 29-oxo-18-oxa-2,6,9,11-tetraazahexacyclo[17.5.3.12,5.113,17.07,11.022,26]nonacosa-7,9,13(28),14,16,19,21,26-octaene-16-carbonitrile (IC50 less than 0.000001 mM); 0.0000014 mM for BMS-214662; 0.0000018 mM for L-739,750; 0.0000019 mM for SCH-66336; 0.000002 mM for L-788,123; 0.0000021 mM for N-[2-([2-[(2-amino-3-sulfanylpropyl)amino]-3-methylbutyl]amino)-3-phenylpropyl]methionine; 0.000024 mM for 1-(1H-imidazol-5-ylmethyl)-7-pyridin-4-yl-4-[[2-(trifluoromethoxy)phenyl]carbonyl]-2,3,4,5-tetrahydro-1H-1,4-benzodiazepine; 0.00018 mM for 6-[(4-hydroxyphenyl)(1H-imidazol-1-yl)methyl]-4-phenyl-1,2-dihydroquinolin-2-ol; 0.00025 mM for SCH-44342; 0.027 mM for SCH-37370
Names used: FTase

Bendale, P.; Olepu, S.; Suryadevara, P.K.; Bulbule, V.; Rivas, K.; Nallan, L.; Smart, B.; Yokoyama, K.; Ankala, S.; Pendyala, P.R.; Floyd, D.; Lombardo, L.J.; Williams, D.K.; Buckner, F.S.; Chakrabarti, D.; Verlinde, C.L.; Van Voorhis, W.C.; Gelb, M.H. Second generation tetrahydroquinoline-based protein farnesyltransferase inhibitors as antimalarials (2007), J. Med. Chem., 50, 4585-4605.
Organisms: Plasmodium falciparum, Rattus norvegicus
Substrates and products: farnesyl diphosphate + biotin-YRASNRSCAIM -> diphosphate + biotin-YRASNRS-(S-farnesyl)CAIM [Rattus norvegicus, Plasmodium falciparum]
Inhibitors (-): 1,5-dimethyl-1H-imidazole-4-sulfonic acid (5-bromo-2-fluorobenzyl)-[6-cyano-1-(3-methyl-3H-imidazol-4-ylmethyl)-1,2,3,4-tetrahydro-quinolin-3-yl]-amide (98% inhibition at 50 nM) [Plasmodium falciparum]; 1,5-dimethyl-1H-imidazole-4-sulfonic acid [6-cyano-1-(3-methyl-3H-imidazol-4-ylmethyl)-1,2,3,4-tetrahydro-quinolin-3-yl]-(4-ethanesulfonyl-benzyl)-amide (97% inhibition at 50 nM) [Plasmodium falciparum]; 1,5-dimethyl-1H-imidazole-4-sulfonic acid [6-cyano-1-(3-methyl-3H-imidazol-4-ylmethyl)-1,2,3,4-tetrahydro-quinolin-3-yl]-(4-methanesulfonyl-benzyl)-amide (92% inhibition at 50 nM) [Plasmodium falciparum]; 1-(2-chlorophenyl)-N-[6-cyano-1-[(1-methyl-1H-imidazol-5-yl)methyl]-1,2,3,4-tetrahydroquinolin-3-yl]-N-[4-(methylsulfonyl)benzyl]methanesulfonamide (99% inhibition at 50 nM) [Plasmodium falciparum]; 1-methyl-1H-imidazole-4-sulfonic acid (2-bromo-allyl)-[1-(3-methyl-3H-imidazol-4-ylmethyl)-6-phenyl-1,2,3,4-tetrahydroquinolin-3-yl]-amide (97% inhibition at 50 nM) [Plasmodium falciparum]; 1-methyl-1H-imidazole-4-sulfonic acid (2-bromo-allyl)-[6-cyano-1-(3H-imidazol-4-ylmethyl)-1,2,3,4-tetrahydro-quinolin-3-yl]-amide (94% inhibition at 50 nM) [Plasmodium falciparum]; 1-methyl-1H-imidazole-4-sulfonic acid (4-benzenesulfonylbenzyl)-[6-cyano-1-(3-methyl-3H-imidazol-4-ylmethyl)-1,2,3,4-tetrahydro-quinolin-3-yl]-amide (99% inhibition at 50 nM) [Plasmodium falciparum]; 1-methyl-1H-imidazole-4-sulfonic acid (4-methanesulfonylbenzyl)-[1-(3-methyl-3H-imidazol-4-ylmethyl)-6-phenyl-1,2,3,4-tetrahydroquinolin-3-yl]-amide (98% inhibition at 50 nM) [Plasmodium falciparum]; 1-methyl-1H-imidazole-4-sulfonic acid benzyl-[6-cyano-1-(3H-imidazol-4-ylmethyl)-1,2,3,4-tetrahydro-quinolin-3-yl]-amide (93% inhibition at 50 nM) [Plasmodium falciparum]; 1-methyl-1H-imidazole-4-sulfonic acid ethyl-[1-(3-methyl-3H-imidazol-4-ylmethyl)-6-phenyl-1,2,3,4-tetrahydro-quinolin-3-yl]amide (86% inhibition at 50 nM) [Plasmodium falciparum]; 1-methyl-1H-imidazole-4-sulfonic acid [1-(3-methyl-3H-imidazol-4-ylmethyl)-6-phenyl-1,2,3,4-tetrahydro-quinolin-3-yl]-(2-pyrrol-1-yl-ethyl)-amide (90% inhibition at 50 nM) [Plasmodium falciparum]; 1-methyl-1H-imidazole-4-sulfonic acid [6-cyano-1-(3-methyl-3H-imidazol-4-yl-methyl)-1,2,3,4-tetrahydro-quinolin-3-yl]-(3-methoxy-propyl)-amide [Rattus norvegicus]; 1-methyl-1H-imidazole-4-sulfonic acid [6-cyano-1-(3-methyl-3H-imidazol-4-ylmethyl)-1,2,3,4-tetrahydro-quinolin-3-yl]-(4,4-dioxo-3,4-dihydro-2H-4lambda6-benzo[1,4]oxathin-7-ylmethyl)-amide (99% inhibition at 50 nM) [Plasmodium falciparum]; 1-methyl-1H-imidazole-4-sulfonic acid [6-cyano-1-(3-methyl-3H-imidazol-4-ylmethyl)-1,2,3,4-tetrahydro-quinolin-3-yl]-(4-ethanesulfonyl-benzyl)-amide (complete inhibition at 50 nM) [Plasmodium falciparum]; 1-methyl-1H-imidazole-4-sulfonic acid [6-cyano-1-(3-methyl-3H-imidazol-4-ylmethyl)-1,2,3,4-tetrahydro-quinolin-3-yl]-(4-fluoro-benzyl)-amide (99% inhibition at 50 nM) [Plasmodium falciparum]; 1-methyl-1H-imidazole-4-sulfonic acid [6-cyano-1-(3-methyl-3H-imidazol-4-ylmethyl)-1,2,3,4-tetrahydro-quinolin-3-yl]-(4-methanesulfonyl-benzyl)-amide (complete inhibition at 50 nM) [Plasmodium falciparum]; 1-methyl-1H-imidazole-4-sulfonic acid [6-cyano-1-(3-methyl-3H-imidazol-4-ylmethyl)-1,2,3,4-tetrahydro-quinolin-3-yl]-(5-trifluoromethyl-furan-2-ylmethyl)-amide (97% inhibition at 50 nM) [Plasmodium falciparum]; 1-methyl-1H-imidazole-4-sulfonic acid [6-cyano-1-(3-methyl-3H-imidazol-4-ylmethyl)-1,2,3,4-tetrahydro-quinolin-3-yl]-[2-(2-fluoro-phenyl)-ethyl]-amide (complete inhibition at 50 nM) [Plasmodium falciparum]; 1-methyl-1H-imidazole-4-sulfonic acid [6-cyano-1-(3-methyl-3H-imidazol-4-ylmethyl)-1,2,3,4-tetrahydro-quinolin-3-yl]-[2-(2-oxo-pyrrolidin-1-yl)-ethyl]-amide (99% inhibition at 50 nM) [Plasmodium falciparum]; 1-methyl-1H-imidazole-4-sulfonic acid [6-cyano-1-(3-methyl-3H-imidazol-4-ylmethyl)-1,2,3,4-tetrahydro-quinolin-3-yl]-[2-(4-fluoro-phenyl)-ethyl]-amide (complete inhibition at 50 nM) [Plasmodium falciparum]; 1-methyl-1H-imidazole-4-sulfonic acid [6-cyano-1-(3-methyl-3H-imidazol-4-ylmethyl)-1,2,3,4-tetrahydro-quinolin-3-yl]-[4-(1,3-dioxo-1,3-dihydro-isoindol-2-yloxy)-butyl]-amide (99% inhibition at 50 nM) [Plasmodium falciparum]
Inhibitors (-): 1-methyl-1H-pyrazole-4-sulfonic acid [6-cyano-1-(3-methyl-3H-imidazol-4-ylmethyl)-1,2,3,4-tetrahydro-quinolin-3-yl]-(2-fluoro-benzyl)-amide (94% inhibition at 50 nM) [Plasmodium falciparum]; 1-methyl-N-(2-methylbenzyl)-N-[1-[(1-methyl-1H-imidazol-5-yl)methyl]-6-phenyl-1,2,3,4-tetrahydroquinolin-3-yl]-1H-imidazole-4-sulfonamide (46% inhibition at 50 nM) [Plasmodium falciparum]; 1-methyl-N-[1-[(1-methyl-1H-imidazol-5-yl)methyl]-6-phenyl-1,2,3,4-tetrahydroquinolin-3-yl]-1H-imidazole-4-sulfonamide (80% inhibition at 50 nM) [Plasmodium falciparum]; 1-methyl-N-[1-[(1-methyl-1H-imidazol-5-yl)methyl]-6-phenyl-1,2,3,4-tetrahydroquinolin-3-yl]-N-(2-methylprop-2-en-1-yl)-1H-imidazole-4-sulfonamide (99% inhibition at 50 nM) [Plasmodium falciparum]; 1-methyl-N-[1-[(1-methyl-1H-imidazol-5-yl)methyl]-6-phenyl-1,2,3,4-tetrahydroquinolin-3-yl]-N-prop-2-en-1-yl-1H-imidazole-4-sulfonamide (98% inhibition at 50 nM) [Plasmodium falciparum]; 1-methyl-N-[1-[(1-methyl-1H-imidazol-5-yl)methyl]-6-phenyl-1,2,3,4-tetrahydroquinolin-3-yl]-N-prop-2-yn-1-yl-1H-imidazole-4-sulfonamide (95% inhibition at 50 nM) [Plasmodium falciparum]; 1-methyl-N-[1-[(1-methyl-1H-imidazol-5-yl)methyl]-6-phenyl-1,2,3,4-tetrahydroquinolin-3-yl]-N-[(5-methylisoxazol-4-yl)methyl]-1H-imidazole-4-sulfonamide (79% inhibition at 50 nM) [Plasmodium falciparum]; 1-methyl-N-[1-[(1-methyl-1H-imidazol-5-yl)methyl]-6-phenyl-1,2,3,4-tetrahydroquinolin-3-yl]-N-[(5-methylisoxazol-4-yl)methyl]-1H-imidazole-4-sulfonamide [Rattus norvegicus]; 1-methyl-N-[1-[(1-methyl-1H-imidazol-5-yl)methyl]-6-phenyl-1,2,3,4-tetrahydroquinolin-3-yl]-N-[2-(methylsulfonyl)ethyl]-1H-imidazole-4-sulfonamide (99% inhibition at 50 nM) [Plasmodium falciparum]; 1-methyl-N-[1-[(1-methyl-1H-imidazol-5-yl)methyl]-6-phenyl-1,2,3,4-tetrahydroquinolin-3-yl]-N-[[5-(trifluoromethyl)furan-2-yl]methyl]-1H-imidazole-4-sulfonamide (88% inhibition at 50 nM) [Plasmodium falciparum]; 1-methylethyl 4-[([1-[(1-methyl-1H-imidazol-5-yl)methyl]-6-phenyl-1,2,3,4-tetrahydroquinolin-3-yl][(1-methyl-1H-imidazol-4-yl)sulfonyl]amino)methyl]piperidine-1-carboxylate (32% inhibition at 50 nM) [Plasmodium falciparum]; 1-methylethyl 4-[([1-[(1-methyl-1H-imidazol-5-yl)methyl]-6-phenyl-1,2,3,4-tetrahydroquinolin-3-yl][(1-methyl-1H-imidazol-4-yl)sulfonyl]amino)methyl]piperidine-1-carboxylate [Rattus norvegicus]; 1-methylethyl 4-[[[6-cyano-1-[(1-methyl-1H-imidazol-5-yl)methyl]-1,2,3,4,6,7-hexahydroquinolin-3-yl](pyridin-2-ylsulfonyl)amino]methyl]piperidine-1-carboxylate (97% inhibition at 50 nM) [Plasmodium falciparum]; 2,2,2-trifluoroethyl 4-[[[6-cyano-1-[(1-methyl-1H-imidazol-5-yl)methyl]-1,2,3,4,6,7-hexahydroquinolin-3-yl](pyridin-2-ylsulfonyl)amino]methyl]piperidine-1-carboxylate (91% inhibition at 50 nM) [Plasmodium falciparum]; 2-methylpropyl 4-[([6-cyano-1-[(1-methyl-1H-imidazol-5-yl)methyl]-1,2,3,4-tetrahydroquinolin-3-yl][(1-methyl-1H-imidazol-4-yl)sulfonyl]amino)methyl]piperidine-1-carboxylate (98% inhibition at 50 nM) [Plasmodium falciparum]; 2-[[6-cyano-1-[(1-methyl-1H-imidazol-5-yl)methyl]-1,2,3,4-tetrahydroquinolin-3-yl](2-fluorobenzyl)amino]-2-oxoethyl acetate (33% inhibition at 50 nM) [Plasmodium falciparum]; 3,4-dihydro-2H-benzo[b][1,4]dioxepine-7-sulfonic acid [6-cyano-1-(3-methyl-3H-imidazol-4-ylmethyl)-1,2,3,4-tetrahydroquinolin-3-yl]-(4-methanesulfonyl-benzyl)-amide (97% inhibition at 50 nM) [Plasmodium falciparum]; 3-methyl-3H-imidazole-4-sulfonic acid [6-cyano-1-(3-methyl-3H-imidazol-4-ylmethyl)-1,2,3,4-tetrahydro-quinolin-3-yl]-(4-methanesulfonyl-benzyl)-amide (complete inhibition at 50 nM) [Plasmodium falciparum]; 3-methyl-thiophene-4-sulfonic acid [6-cyano-1-(3-methyl-3H-imidazol-4-ylmethyl)-1,2,3,4-tetrahydro-quinolin-3-yl]-(4-methanesulfonyl-benzyl)-amide (97% inhibition at 50 nM) [Plasmodium falciparum]; 3-[(tert-butylcarbamoyl-methyl)-(1-methyl-1H-imidazol-4-sulfonyl)-amino]-1-(3-methyl-3H-imidazol-4-ylmethyl)-1,2,3,4-tetrahydro-quinolin-6-carboxylic acid (80% inhibition at 50 nM) [Plasmodium falciparum]; 3-[(tert-butylcarbamoyl-methyl)-(1-methyl-1H-imidazol-4-sulfonyl)-amino]-1-(3-methyl-3H-imidazol-4-ylmethyl)-1,2,3,4-tetrahydro-quinolin-6-carboxylic acid benzylamide (59% inhibition at 50 nM) [Plasmodium falciparum]
Inhibitors (-): 3-[(tert-butylcarbamoyl-methyl)-(1-methyl-1H-imidazol-4-sulfonyl)-amino]-1-(3-methyl-3H-imidazol-4-ylmethyl)-1,2,3,4-tetrahydro-quinolin-6-carboxylic acid tert-butylamide (25% inhibition at 50 nM) [Plasmodium falciparum]; 3-[[2-(tert-butylamino)-2-oxoethyl][(1-methyl-1H-imidazol-4-yl)sulfonyl]amino]-1-[(1-methyl-1H-imidazol-5-yl)methyl]-N-(1-methylpropyl)-1,2,3,4-tetrahydroquinoline-6-carboxamide (35% inhibition at 50 nM) [Plasmodium falciparum]; 3-[[2-(tert-butylamino)-2-oxoethyl][(1-methyl-1H-imidazol-4-yl)sulfonyl]amino]-N,N-diethyl-1-[(1-methyl-1H-imidazol-5-yl)methyl]-1,2,3,4-tetrahydroquinoline-6-carboxamide (69% inhibition at 50 nM) [Plasmodium falciparum]; 3-[[2-(tert-butylamino)-2-oxoethyl][(1-methyl-1H-imidazol-4-yl)sulfonyl]amino]-N-(1-methylethyl)-1-[(1-methyl-1H-imidazol-5-yl)methyl]-1,2,3,4-tetrahydroquinoline-6-carboxamide (46% inhibition at 50 nM) [Plasmodium falciparum]; 3-[[2-(tert-butylamino)-2-oxoethyl][(1-methyl-1H-imidazol-4-yl)sulfonyl]amino]-N-cyclohexyl-1-[(1-methyl-1H-imidazol-5-yl)methyl]-1,2,3,4-tetrahydroquinoline-6-carboxamide (66% inhibition at 50 nM) [Plasmodium falciparum]; 3-[[2-(tert-butylamino)-2-oxoethyl][(1-methyl-1H-imidazol-4-yl)sulfonyl]amino]-N-methyl-1-[(1-methyl-1H-imidazol-5-yl)methyl]-1,2,3,4-tetrahydroquinoline-6-carboxamide (69% inhibition at 50 nM) [Plasmodium falciparum]; 4-([(2-carboxy-furan-5-sulfonyl)-[6-cyano-1-(3-methyl-3H-imidazol-4-ylmethyl)-1,2,3,4-tetrahydro-quinolin-3-yl]-amino]-methyl)-piperidine-1-carboxylic acid methyl ester (89% inhibition at 50 nM) [Plasmodium falciparum]; 4-([(benzo[1,2,5]oxadiazole-4-sulfonyl)-[6-cyano-1-(3-methyl-3H-imidazol-4-ylmethyl)-1,2,3,4-tetrahydro-quinolin-3-yl]-amino]-methyl)-piperidine-1-carboxylic acid methyl ester (99% inhibition at 50 nM) [Plasmodium falciparum]; 4-([(benzo[1,2,5]thiadiazole-4-sulfonyl)-[6-cyano-1-(3-methyl-3H-imidazol-4-ylmethyl)-1,2,3,4-tetrahydro-quinolin-3-yl]-amino]-methyl)-piperidine-1-carboxylic acid methyl ester (98% inhibition at 50 nM) [Plasmodium falciparum]; 4-([[6-cyano-1-(3-methyl-3H-imidazol-4-ylmethyl)-1,2,3,4-tetrahydro-quinolin-3-yl]-cyclopropanesulfonyl-amino]-methyl)-piperidine-1-carboxylic acid methyl ester (37% inhibition at 50 nM) [Plasmodium falciparum]; 4-([[6-cyano-1-(3-methyl-3H-imidazol-4-ylmethyl)-1,2,3,4-tetrahydro-quinolin-3-yl]-ethanesulfonyl-amino]-methyl)-piperidine-1-carboxylic acid methyl ester (44% inhibition at 50 nM) [Plasmodium falciparum]; 4-([[6-cyano-1-(3-methyl-3H-imidazol-4-ylmethyl)-1,2,3,4-tetrahydro-quinolin-3-yl]-methanesulfonylmethanesulfonyl-amino]-methyl)-piperidine-1-carboxylic acid methyl ester (15% inhibition at 50 nM) [Plasmodium falciparum]; 4-[([6-cyano-1-[(1-methyl-1H-imidazol-5-yl)methyl]-1,2,3,4-tetrahydroquinolin-3-yl][(1-methyl-1H-imidazol-4-yl)sulfonyl]amino)methyl]benzoic acid (66% inhibition at 50 nM) [Plasmodium falciparum]; 4-[[(6-cyano-1-pyridin-3-ylmethyl-1,2,3,4-tetrahydro-quinolin-3-yl)-(pyridine-2-sulfonyl)-amino]-methyl]-piperidine-1-carboxylic acid methyl ester (35% inhibition at 50 nM) [Plasmodium falciparum]; 4-[[[6-cyano-1-(3-methyl-3H-imidazol-4-ylmethyl)-1,2,3,4-tetrahydro-quinolin-3-yl]-(1,5-dimethyl-1H-imidazole-4-sulfonyl)-amino]-methyl]-piperidine-1-carboxylic acid methyl ester (complete inhibition at 50 nM) [Plasmodium falciparum]; 4-[[[6-cyano-1-(3-methyl-3H-imidazol-4-ylmethyl)-1,2,3,4-tetrahydro-quinolin-3-yl]-(1,5-dimethyl-1H-imidazole-4-sulfonyl)-amino]-methyl]-piperidine-1-carboxylic acid tert-butyl ester (98% inhibition at 50 nM) [Plasmodium falciparum]; 4-[[[6-cyano-1-(3-methyl-3H-imidazol-4-ylmethyl)-1,2,3,4-tetrahydro-quinolin-3-yl]-(2-oxo-2H-chromene-6-sulfonyl)-amino]-methyl]-piperidine-1-carboxylic acid methyl ester (68% inhibition at 50 nM) [Plasmodium falciparum]; 4-[[[6-cyano-1-(3-methyl-3H-imidazol-4-ylmethyl)-1,2,3,4-tetrahydro-quinolin-3-yl]-(3,4-dihydro-2H-benzo[b][1,4]dioxepine-7-sulfonyl)-amino]-methyl]-piperidine-1-carboxylic acid methyl ester (99% inhibition at 50 nM) [Plasmodium falciparum]; 4-[[[6-cyano-1-(3-methyl-3H-imidazol-4-ylmethyl)-1,2,3,4-tetrahydro-quinolin-3-yl]-(3-methyl-3H-imidazole-4-sulfonyl)-amino]-methyl]-piperidine-1-carboxylic acid methyl ester (99% inhibition at 50 nM) [Plasmodium falciparum]
Inhibitors (-): 4-[[[6-cyano-1-(3-methyl-3H-imidazol-4-ylmethyl)-1,2,3,4-tetrahydro-quinolin-3-yl]-(pyridine-2-sulfonyl)-amino]-methyl]-piperidine-1-carboxylic acid ethylamide (98% inhibition at 50 nM) [Plasmodium falciparum]; 4-[[[6-cyano-1-(3-methyl-3H-imidazol-4-ylmethyl)-1,2,3,4-tetrahydro-quinolin-3-yl]-(pyridine-2-sulfonyl)-amino]-methyl]-piperidine-1-carboxylic acid isobutyl ester (complete inhibition at 50 nM) [Plasmodium falciparum]; 4-[[[6-cyano-1-(3-methyl-3H-imidazol-4-ylmethyl)-1,2,3,4-tetrahydro-quinolin-3-yl]-(pyridine-2-sulfonyl)-amino]-methyl]-piperidine-1-carboxylic acid isobutyl ester [Rattus norvegicus]; 4-[[[6-cyano-1-(3-methyl-3H-imidazol-4-ylmethyl)-1,2,3,4-tetrahydro-quinolin-3-yl]-(pyridine-2-sulfonyl)-amino]-methyl]-piperidine-1-carboxylic acid methyl ester (complete inhibition at 50 nM) [Plasmodium falciparum]; 4-[[[6-cyano-1-(3-methyl-3H-imidazol-4-ylmethyl)-1,2,3,4-tetrahydro-quinolin-3-yl]-(pyridine-2-sulfonyl)-amino]-methyl]-piperidine-1-carboxylic acid methyl ester [Rattus norvegicus]; 4-[[[6-cyano-1-[(1-methyl-1H-imidazol-5-yl)methyl]-1,2,3,4,6,7-hexahydroquinolin-3-yl](pyridin-2-ylsulfonyl)amino]methyl]-N,N-dimethylpiperidine-1-carboxamide (complete inhibition at 50 nM) [Plasmodium falciparum]; 4-[[[6-cyano-1-[(1-methyl-1H-imidazol-5-yl)methyl]-1,2,3,4,6,7-hexahydroquinolin-3-yl](pyridin-2-ylsulfonyl)amino]methyl]-N-(1-methylethyl)piperidine-1-carboxamide (complete inhibition at 50 nM) [Plasmodium falciparum]; 6-([6-cyano-1-[(1-methyl-1H-imidazol-5-yl)methyl]-1,2,3,4-tetrahydroquinolin-3-yl][(1-methyl-1H-imidazol-4-yl)sulfonyl]amino)hexanamide (98% inhibition at 50 nM) [Plasmodium falciparum]; 6-[[6-cyano-1-[(1-methyl-1H-imidazol-5-yl)methyl]-1,2,3,4-tetrahydroquinolin-3-yl](pyridin-2-ylsulfonyl)amino]hexanamide (81% inhibition at 50 nM) [Plasmodium falciparum]; 6-[[[6-cyano-1-(3-methyl-3H-imidazol-4-ylmethyl)-1,2,3,4-tetrahydro-quinolin-3-yl]-(pyridine-2-sulfonyl)-amino]-methyl]-pyridine-2-carboxylic acid methyl ester (96% inhibition at 50 nM) [Plasmodium falciparum]; 6-[[[6-cyano-1-[(1-methyl-1H-imidazol-5-yl)methyl]-1,2,3,4-tetrahydroquinolin-3-yl](pyridin-2-ylsulfonyl)amino]methyl]pyridine-2-carboxylic acid (97% inhibition at 50 nM) [Plasmodium falciparum]; benzyl 4-[[[6-cyano-1-[(1-methyl-1H-imidazol-5-yl)methyl]-1,2,3,4,6,7-hexahydroquinolin-3-yl](pyridin-2-ylsulfonyl)amino]methyl]piperidine-1-carboxylate (98% inhibition at 50 nM) [Plasmodium falciparum]; ethyl 4-[([6-cyano-1-[(1-methyl-1H-imidazol-5-yl)methyl]-1,2,3,4-tetrahydroquinolin-3-yl][(1-methyl-1H-imidazol-4-yl)sulfonyl]amino)methyl]piperidine-1-carboxylate (98% inhibition at 50 nM) [Plasmodium falciparum]; ethyl 4-[[[6-cyano-1-[(1-methyl-1H-imidazol-5-yl)methyl]-1,2,3,4,6,7-hexahydroquinolin-3-yl](pyridin-2-ylsulfonyl)amino]methyl]piperidine-1-carboxylate (complete inhibition at 50 nM) [Plasmodium falciparum]; ethyl 4-[[[6-cyano-1-[(1-methyl-1H-imidazol-5-yl)methyl]-1,2,3,4,6,7-hexahydroquinolin-3-yl](pyridin-2-ylsulfonyl)amino]methyl]piperidine-1-carboxylate [Rattus norvegicus]; methyl 2-[([6-cyano-1-[(1-methyl-1H-imidazol-5-yl)methyl]-1,2,3,4-tetrahydroquinolin-3-yl][(1-methyl-1H-imidazol-4-yl)sulfonyl]amino)methyl]pyridine-4-carboxylate (complete inhibition at 50 nM) [Plasmodium falciparum]; methyl 4-[([(2-chlorophenyl)sulfonyl][6-cyano-1-[(1-methyl-1H-imidazol-5-yl)methyl]-1,2,3,4-tetrahydroquinolin-3-yl]amino)methyl]piperidine-1-carboxylate (97% inhibition at 50 nM) [Plasmodium falciparum]; methyl 4-[([6-cyano-1-[(1-methyl-1H-imidazol-5-yl)methyl]-1,2,3,4-tetrahydroquinolin-3-yl][(1,2-dimethyl-1H-imidazol-4-yl)sulfonyl]amino)methyl]piperidine-1-carboxylate (complete inhibition at 50 nM) [Plasmodium falciparum]; methyl 4-[([6-cyano-1-[(1-methyl-1H-imidazol-5-yl)methyl]-1,2,3,4-tetrahydroquinolin-3-yl][(1-methyl-1H-imidazol-2-yl)sulfonyl]amino)methyl]piperidine-1-carboxylate (96% inhibition at 50 nM) [Plasmodium falciparum]; methyl 4-[([6-cyano-1-[(1-methyl-1H-imidazol-5-yl)methyl]-1,2,3,4-tetrahydroquinolin-3-yl][(1-methyl-1H-imidazol-4-yl)sulfonyl]amino)methyl]benzoate (62% inhibition at 50 nM) [Plasmodium falciparum]
Inhibitors (-): methyl 4-[([6-cyano-1-[(1-methyl-1H-imidazol-5-yl)methyl]-1,2,3,4-tetrahydroquinolin-3-yl][(1-methyl-1H-imidazol-4-yl)sulfonyl]amino)methyl]piperidine-1-carboxylate (97% inhibition at 50 nM) [Plasmodium falciparum]; methyl 4-[([6-cyano-1-[(1-methyl-1H-imidazol-5-yl)methyl]-1,2,3,4-tetrahydroquinolin-3-yl][(1-methyl-1H-pyrazol-4-yl)sulfonyl]amino)methyl]piperidine-1-carboxylate (complete inhibition at 50 nM) [Plasmodium falciparum]; methyl 4-[([6-cyano-1-[(1-methyl-1H-imidazol-5-yl)methyl]-1,2,3,4-tetrahydroquinolin-3-yl][(3-fluorophenyl)sulfonyl]amino)methyl]piperidine-1-carboxylate (93% inhibition at 50 nM) [Plasmodium falciparum]; methyl 4-[([6-cyano-1-[(1-methyl-1H-imidazol-5-yl)methyl]-1,2,3,4-tetrahydroquinolin-3-yl][(3-methylthiophen-2-yl)sulfonyl]amino)methyl]piperidine-1-carboxylate (95% inhibition at 50 nM) [Plasmodium falciparum]; methyl 4-[([6-cyano-1-[(1-methyl-1H-imidazol-5-yl)methyl]-1,2,3,4-tetrahydroquinolin-3-yl][(4-methoxyphenyl)sulfonyl]amino)methyl]piperidine-1-carboxylate (98% inhibition at 50 nM) [Plasmodium falciparum]; methyl 4-[([6-cyano-1-[(1-methyl-1H-imidazol-5-yl)methyl]-1,2,3,4-tetrahydroquinolin-3-yl][(4-methylthiophen-2-yl)sulfonyl]amino)methyl]piperidine-1-carboxylate (99% inhibition at 50 nM) [Plasmodium falciparum]; methyl 4-[([6-cyano-1-[(1-methyl-1H-imidazol-5-yl)methyl]-1,2,3,4-tetrahydroquinolin-3-yl][[3-(methoxycarbonyl)thiophen-2-yl]sulfonyl]amino)methyl]piperidine-1-carboxylate (92% inhibition at 50 nM) [Plasmodium falciparum]; methyl 4-[([[4-(acetylamino)phenyl]sulfonyl][6-cyano-1-[(1-methyl-1H-imidazol-5-yl)methyl]-1,2,3,4-tetrahydroquinolin-3-yl]amino)methyl]piperidine-1-carboxylate (65% inhibition at 50 nM) [Plasmodium falciparum]; methyl 4-[[[6-cyano-1-[(1-methyl-1H-imidazol-5-yl)methyl]-1,2,3,4,6,7-hexahydroquinolin-3-yl](pyridin-2-ylsulfonyl)amino]methyl]piperidine-1-carboxylate (98% inhibition at 50 nM; complete inhibition at 50 nM) [Plasmodium falciparum]; methyl 4-[[[6-cyano-1-[(1-methyl-1H-imidazol-5-yl)methyl]-1,2,3,4-tetrahydroquinolin-3-yl](dimethylsulfamoyl)amino]methyl]piperidine-1-carboxylate (58% inhibition at 50 nM) [Plasmodium falciparum]; methyl 4-[[[6-cyano-1-[(1-methyl-1H-imidazol-5-yl)methyl]-1,2,3,4-tetrahydroquinolin-3-yl](methylsulfonyl)amino]methyl]piperidine-1-carboxylate (66% inhibition at 50 nM) [Plasmodium falciparum]; methyl 4-[[[6-cyano-1-[(1-methyl-1H-imidazol-5-yl)methyl]-1,2,3,4-tetrahydroquinolin-3-yl](naphthalen-1-ylsulfonyl)amino]methyl]piperidine-1-carboxylate (88% inhibition at 50 nM) [Plasmodium falciparum]; methyl 4-[[[6-cyano-1-[(1-methyl-1H-imidazol-5-yl)methyl]-1,2,3,4-tetrahydroquinolin-3-yl](phenylsulfonyl)amino]methyl]piperidine-1-carboxylate (98% inhibition at 50 nM) [Plasmodium falciparum]; methyl 4-[[[6-cyano-1-[(1-methyl-1H-imidazol-5-yl)methyl]-1,2,3,4-tetrahydroquinolin-3-yl](propylsulfonyl)amino]methyl]piperidine-1-carboxylate (55% inhibition at 50 nM) [Plasmodium falciparum]; methyl 4-[[[6-cyano-1-[(1-methyl-1H-imidazol-5-yl)methyl]-1,2,3,4-tetrahydroquinolin-3-yl](pyridin-3-ylsulfonyl)amino]methyl]piperidine-1-carboxylate (99% inhibition at 50 nM) [Plasmodium falciparum]; methyl 4-[[[6-cyano-1-[(1-methyl-1H-imidazol-5-yl)methyl]-1,2,3,4-tetrahydroquinolin-3-yl](quinolin-8-ylsulfonyl)amino]methyl]piperidine-1-carboxylate (95% inhibition at 50 nM) [Plasmodium falciparum]; methyl 4-[[[6-cyano-1-[1-(1H-imidazol-5-yl)ethyl]-1,2,3,4-tetrahydroquinolin-3-yl](pyridin-2-ylsulfonyl)amino]methyl]piperidine-1-carboxylate (69% inhibition at 50 nM) [Rattus norvegicus]; methyl [2-[[6-cyano-1-[(1-methyl-1H-imidazol-5-yl)methyl]-1,2,3,4-tetrahydroquinolin-3-yl](pyridin-2-ylsulfonyl)amino]ethyl]carbamate (90% inhibition at 50 nM) [Plasmodium falciparum]; methyl [3-([6-cyano-1-[(1-methyl-1H-imidazol-5-yl)methyl]-1,2,3,4-tetrahydroquinolin-3-yl][(1-methyl-1H-imidazol-4-yl)sulfonyl]amino)propyl]carbamate (complete inhibition at 50 nM) [Plasmodium falciparum]; methyl [3-[[6-cyano-1-[(1-methyl-1H-imidazol-5-yl)methyl]-1,2,3,4-tetrahydroquinolin-3-yl](pyridin-2-ylsulfonyl)amino]propyl]carbamate (96% inhibition at 50 nM) [Plasmodium falciparum]
Inhibitors (-): methyl [4-[[6-cyano-1-[(1-methyl-1H-imidazol-5-yl)methyl]-1,2,3,4-tetrahydroquinolin-3-yl](pyridin-2-ylsulfonyl)amino]butyl]carbamate (99% inhibition at 50 nM) [Plasmodium falciparum]; methyl [4-[[6-cyano-1-[(1-methyl-1H-imidazol-5-yl)methyl]-1,2,3,4-tetrahydroquinolin-3-yl](pyridin-2-ylsulfonyl)amino]butyl]ethylcarbamate (89% inhibition at 50 nM) [Plasmodium falciparum]; methyl [4-[[6-cyano-1-[(1-methyl-1H-imidazol-5-yl)methyl]-1,2,3,4-tetrahydroquinolin-3-yl](pyridin-2-ylsulfonyl)amino]butyl]methylcarbamate (90% inhibition at 50 nM) [Plasmodium falciparum]; methyl [6-cyano-1-[(1-methyl-1H-imidazol-5-yl)methyl]-1,2,3,4-tetrahydroquinolin-3-yl](2-fluorobenzyl)carbamate (26% inhibition at 50 nM) [Plasmodium falciparum]; not inhibited by 4-[[[6-cyano-1-(3-methyl-3H-imidazole-4-sulfonyl)-1,2,3,4-tetrahydro-quinolin-3-yl]-(pyridine-2-sulfonyl)-amino]-methyl]-piperidine-1-carboxylic acid methyl ester [Plasmodium falciparum]; N,1-dimethyl-N-[1-[(1-methyl-1H-imidazol-5-yl)methyl]-6-phenyl-1,2,3,4-tetrahydroquinolin-3-yl]-1H-imidazole-4-sulfonamide (88% inhibition at 50 nM) [Plasmodium falciparum]; N-(2,1,3-benzothiadiazol-4-ylmethyl)-N-[6-cyano-1-[(1-methyl-1H-imidazol-5-yl)methyl]-1,2,3,4-tetrahydroquinolin-3-yl]-1-methyl-1H-imidazole-4-sulfonamide (99% inhibition at 50 nM) [Plasmodium falciparum]; N-(2,1,3-benzothiadiazol-4-ylmethyl)-N-[6-cyano-1-[(1-methyl-1H-imidazol-5-yl)methyl]-1,2,3,4-tetrahydroquinolin-3-yl]pyridine-2-sulfonamide (85% inhibition at 50 nM) [Plasmodium falciparum]; N-(2,1,3-benzoxadiazol-5-ylmethyl)-N-[6-cyano-1-[(1-methyl-1H-imidazol-5-yl)methyl]-1,2,3,4-tetrahydroquinolin-3-yl]-1-methyl-1H-imidazole-4-sulfonamide (99% inhibition at 50 nM) [Plasmodium falciparum]; N-(2-aminoethyl)-4-([6-cyano-1-[(1-methyl-1H-imidazol-5-yl)methyl]-1,2,3,4-tetrahydroquinolin-3-yl][(1-methyl-1H-imidazol-4-yl)sulfonyl]amino)butanamide [Plasmodium falciparum]; N-(2-aminoethyl)-N-[6-cyano-1-[(1-methyl-1H-imidazol-5-yl)methyl]-1,2,3,4-tetrahydroquinolin-3-yl]-1-methyl-1H-imidazole-4-sulfonamide (72% inhibition at 50 nM) [Plasmodium falciparum]; N-(2-aminoethyl)-N-[6-cyano-1-[(1-methyl-1H-imidazol-5-yl)methyl]-1,2,3,4-tetrahydroquinolin-3-yl]pyridine-2-sulfonamide (65% inhibition at 50 nM) [Plasmodium falciparum]; N-(2-chloroprop-2-en-1-yl)-1-methyl-N-[1-[(1-methyl-1H-imidazol-5-yl)methyl]-6-phenyl-1,2,3,4-tetrahydroquinolin-3-yl]-1H-imidazole-4-sulfonamide (97% inhibition at 50 nM) [Plasmodium falciparum]; N-(2-fluorobenzyl)-1-methyl-N-[1-[(1-methyl-1H-imidazol-5-yl)methyl]-6-phenyl-1,2,3,4-tetrahydroquinolin-3-yl]-1H-imidazole-4-sulfonamide (98% inhibition at 50 nM) [Plasmodium falciparum]; N-(3-aminopropyl)-N-[6-cyano-1-[(1-methyl-1H-imidazol-5-yl)methyl]-1,2,3,4-tetrahydroquinolin-3-yl]-1-methyl-1H-imidazole-4-sulfonamide (60% inhibition at 50 nM) [Plasmodium falciparum]; N-(4-bromobenzyl)-N-[6-cyano-1-[(1-methyl-1H-imidazol-5-yl)methyl]-1,2,3,4-tetrahydroquinolin-3-yl]pyridine-2-sulfonamide (66% inhibition at 50 nM) [Plasmodium falciparum]; N-(4-bromophenyl)-4-[[[6-cyano-1-[(1-methyl-1H-imidazol-5-yl)methyl]-1,2,3,4,6,7-hexahydroquinolin-3-yl](pyridin-2-ylsulfonyl)amino]methyl]piperidine-1-carboxamide (38% inhibition at 50 nM) [Plasmodium falciparum]; N-(4-cyanobenzyl)-N-[6-cyano-1-[(1-methyl-1H-imidazol-5-yl)methyl]-1,2,3,4-tetrahydroquinolin-3-yl]-1-methyl-1H-imidazole-4-sulfonamide (96% inhibition at 50 nM) [Plasmodium falciparum]; N-([1-[(4-chlorophenyl)carbonyl]piperidin-4-yl]methyl)-N-[6-cyano-1-[(1-methyl-1H-imidazol-5-yl)methyl]-1,2,3,4,6,7-hexahydroquinolin-3-yl]pyridine-2-sulfonamide (26% inhibition at 50 nM) [Plasmodium falciparum]; N-benzyl-1-methyl-N-[1-[(1-methyl-1H-imidazol-5-yl)methyl]-6-phenyl-1,2,3,4-tetrahydroquinolin-3-yl]-1H-imidazole-4-sulfonamide (99% inhibition at 50 nM) [Plasmodium falciparum]; N-butyl-N-[6-cyano-1-[(1-methyl-1H-imidazol-5-yl)methyl]-1,2,3,4-tetrahydroquinolin-3-yl]pyridine-2-sulfonamide (32% inhibition at 50 nM) [Plasmodium falciparum]; N-tert-butyl-2-[(1-methyl-1H-imidazole-4-sulfonyl)-[1-(3-methyl-3H-imidazol-4-ylmethyl)-6-phenyl-1,2,3,4-tetrahydro-quinolin-3-yl]-amino]-acetamide (97% inhibition at 50 nM) [Plasmodium falciparum]
Inhibitors (-): N-tert-butyl-4-[[[1-[(1-methyl-1H-imidazol-5-yl)methyl]-6-phenyl-1,2,3,4-tetrahydroquinolin-3-yl](pyridin-2-ylsulfonyl)amino]methyl]piperidine-1-carboxamide (22% inhibition at 50 nM) [Plasmodium falciparum]; N-tert-butyl-4-[[[6-cyano-1-[(1-methyl-1H-imidazol-5-yl)methyl]-1,2,3,4,6,7-hexahydroquinolin-3-yl](pyridin-2-ylsulfonyl)amino]methyl]piperidine-1-carboxamide (98% inhibition at 50 nM) [Plasmodium falciparum]; N-tert-butyl-N2-[1-[(1-methyl-1H-imidazol-5-yl)methyl]-6-phenyl-1,2,3,4-tetrahydroquinolin-3-yl]-N2-(methylsulfonyl)glycinamide (2% inhibition at 50 nM) [Plasmodium falciparum]; N-tert-butyl-N2-[1-[(1-methyl-1H-imidazol-5-yl)methyl]-6-phenyl-1,2,3,4-tetrahydroquinolin-3-yl]-N2-(phenylsulfonyl)glycinamide (8% inhibition at 50 nM) [Plasmodium falciparum]; N-tert-butyl-N2-[1-[(1-methyl-1H-imidazol-5-yl)methyl]-6-phenyl-1,2,3,4-tetrahydroquinolin-3-yl]-N2-(pyridin-2-ylsulfonyl)glycinamide (11% inhibition at 50 nM) [Plasmodium falciparum]; N-tert-butyl-N2-[1-[(1-methyl-1H-imidazol-5-yl)methyl]-6-phenyl-1,2,3,4-tetrahydroquinolin-3-yl]-N2-(thiophen-2-ylsulfonyl)glycinamide (10% inhibition at 50 nM) [Plasmodium falciparum]; N-tert-butyl-N2-[6-cyano-1-(1-methyl-1H-imidazol-5-yl)-1,2,3,4-tetrahydroquinolin-3-yl]-N2-[(1-methyl-1H-imidazol-2-yl)sulfonyl]glycinamide (80% inhibition at 50 nM) [Plasmodium falciparum]; N-tert-butyl-N2-[6-cyano-1-(1-methyl-1H-imidazol-5-yl)-1,2,3,4-tetrahydroquinolin-3-yl]-N2-[(1-methyl-1H-imidazol-2-yl)sulfonyl]glycinamide [Rattus norvegicus]; N-tert-butyl-N2-[6-cyano-1-(1H-imidazol-4-yl)-1,2,3,4-tetrahydroquinolin-3-yl]-N2-[(1-methyl-1H-imidazol-2-yl)sulfonyl]glycinamide (15% inhibition at 50 nM) [Plasmodium falciparum]; N-tert-butyl-N2-[6-cyano-1-(2,4-dimethyl-1,3-thiazol-5-yl)-1,2,3,4-tetrahydroquinolin-3-yl]-N2-[(1-methyl-1H-imidazol-2-yl)sulfonyl]glycinamide (3% inhibition at 5 nM) [Plasmodium falciparum]; N-tert-butyl-N2-[6-cyano-1-(4-fluorophenyl)-1,2,3,4-tetrahydroquinolin-3-yl]-N2-[(1-methyl-1H-imidazol-2-yl)sulfonyl]glycinamide (71% inhibition at 50 nM) [Plasmodium falciparum]; N-tert-butyl-N2-[6-cyano-1-(5-methylisoxazol-4-yl)-1,2,3,4-tetrahydroquinolin-3-yl]-N2-[(1-methyl-1H-imidazol-2-yl)sulfonyl]glycinamide (3% inhibition at 50 nM) [Plasmodium falciparum]; N-tert-butyl-N2-[6-cyano-1-[2-(1,3-dioxo-1,3-dihydro-2H-isoindol-2-yl)ethyl]-1,2,3,4-tetrahydroquinolin-3-yl]-N2-[(1-methyl-1H-imidazol-2-yl)sulfonyl]glycinamide (60% inhibition at 50 nM) [Plasmodium falciparum]; N-[(1-acetylpiperidin-4-yl)methyl]-N-[6-cyano-1-[(1-methyl-1H-imidazol-5-yl)methyl]-1,2,3,4,6,7-hexahydroquinolin-3-yl]pyridine-2-sulfonamide (94% inhibition at 50 nM) [Plasmodium falciparum]; N-[(1-bromonaphthalen-2-yl)methyl]-N-[6-cyano-1-[(1-methyl-1H-imidazol-5-yl)methyl]-1,2,3,4-tetrahydroquinolin-3-yl]-1-methyl-1H-imidazole-4-sulfonamide (69% inhibition at 50 nM) [Plasmodium falciparum]; N-[(1-butanoylpiperidin-4-yl)methyl]-N-[6-cyano-1-[(1-methyl-1H-imidazol-5-yl)methyl]-1,2,3,4,6,7-hexahydroquinolin-3-yl]pyridine-2-sulfonamide (95% inhibition at 50 nM) [Plasmodium falciparum]; N-[(1-butanoylpiperidin-4-yl)methyl]-N-[6-cyano-1-[(1-methyl-1H-imidazol-5-yl)methyl]-1,2,3,4,6,7-hexahydroquinolin-3-yl]pyridine-2-sulfonamide [Rattus norvegicus]; N-[(2E)-but-2-en-1-yl]-1-methyl-N-[1-[(1-methyl-1H-imidazol-5-yl)methyl]-6-phenyl-1,2,3,4-tetrahydroquinolin-3-yl]-1H-imidazole-4-sulfonamide (98% inhibition at 50 nM) [Plasmodium falciparum]; N-[(3-bromonaphthalen-2-yl)methyl]-N-[6-cyano-1-[(1-methyl-1H-imidazol-5-yl)methyl]-1,2,3,4-tetrahydroquinolin-3-yl]pyridine-2-sulfonamide (55% inhibition at 50 nM) [Plasmodium falciparum]; N-[(3-bromonaphthalen-2-yl)methyl]-N-[6-cyano-1-[(1-methyl-1H-imidazol-5-yl)methyl]-1,2,3,4-tetrahydroquinolin-3-yl]pyridine-2-sulfonamide [Rattus norvegicus]; N-[(6-chloro-2,1,3-benzothiadiazol-5-yl)methyl]-N-[6-cyano-1-[(1-methyl-1H-imidazol-5-yl)methyl]-1,2,3,4-tetrahydroquinolin-3-yl]-1-methyl-1H-imidazole-4-sulfonamide (90% inhibition at 50 nM) [Plasmodium falciparum]; N-[(6-chloro-2,1,3-benzothiadiazol-5-yl)methyl]-N-[6-cyano-1-[(1-methyl-1H-imidazol-5-yl)methyl]-1,2,3,4-tetrahydroquinolin-3-yl]pyridine-2-sulfonamide (53% inhibition at 50 nM) [Plasmodium falciparum]